A KEGG ortholog group

[Functional classification]
  KEGG Orthology (KO) > Brite Hierarchies > Protein families: genetic information processing > Transcription factors
  Transcription factors > Prokaryotic type > Other transcription factors > Others

This ortholog is central glycolytic genes regulator.
KEGG ortholog K05311
Symbol: cggR

[Genes in model organisms]
  Bacillus subtilis subsp. subtilis 168: cggR

[Cross-references]
  COG: COG2390

[References]
  Doan T and Aymerich S. Regulation of the central glycolytic genes in Bacillus subtilis: binding of the repressor CggR to its single DNA target sequence is modulated by fructose-1,6-bisphosphate. Mol Microbiol 47:1709-21 (2003) doi:10.1046/j.1365-2958.2003.03404.x
